DGC
Type: complex
Organism: Homo sapiens
Identifier: SIGNOR-C217
Members: DTNB, DMD, LAMA2, NOS1, CAV3, SGCG, SNTA1, SNTB2, SNTB1, DAG1, SGCB, SGCA, SGCD, SNTG1, SNTG2, DTNA

Curated causal relations that act on it:
MAGI2 (Membrane-associated guanylate kinase, WW and PDZ domain-containing protein 2) up-regulates the activity of DGC (complex) by binding.
  Evidence (PMID 22626542; Homo sapiens, brain): S-SCAM is a member of the membrane-associated guanylate kinase (MAGUK) family of PDZ-domain-containing proteins that include the synaptic organising molecule PSD-95. The PDZ domain of S-SCAM binds to the C-terminal tail of NL2, forming a ternary complex at the cell membrane (Figure 2b). The DGC is potentially recruited to the postsynaptic membrane though a direct neurexin–dystroglycan interaction and an indirect interaction with NL2 via the synaptic scaffolding protein S-SCAM.

POMT (complex: POMT2, POMT1) up-regulates the activity of DGC (complex) by glycosylation.
  Evidence (PMID 14699049; Homo sapiens, HEK-293 cell): we showed that coexpression of both POMT1 and POMT2 (another gene homologous to yeast protein O-mannosyltransferases) was necessary for the enzyme activity, but expression of either POMT1 or POMT2 alone was insufficient. The requirement of an active enzyme complex of POMT1 and POMT2 suggests that the regulation of protein O-mannosylation is complex. Further, protein O-mannosylation appears to be required for normal structure and function of α-dystroglycan in muscle and brain.

CAV3 (Caveolin-3) is a component of DGC (complex).
  Evidence (PMID 15117830; Homo sapiens): The DGC is composed of dystrophin (blue), an elongated cytoskeletal protein that links to cytoplasmic γ-actin and the transmembrane components of the DGC. Dystrophin binds to the tail of β-dystroglycan (orange). Dystroglycan is composed of 2 subunits, α and β, each produced from the same gene. Dystroglycan binds to the extracellular matrix protein laminin-α2. The sarcoglycan complex (blue-green) is composed of multiple subunits. Mutations in the genes encoding α-, β-, γ-, and δ-sarcoglycan lead to a similar phenotype as dystrophin mutations and include cardiomyopathy and muscular dystrophy in humans and mice. Additional subcomplexes in the DGC in skeletal muscle include α and β dystrobrevin, the syntrophins, nNOS, and caveolin 3 (pink).

DAG1 (Dystroglycan 1) is a component of DGC (complex).
  Evidence (PMID 15117830; Homo sapiens): The DGC is composed of dystrophin (blue), an elongated cytoskeletal protein that links to cytoplasmic γ-actin and the transmembrane components of the DGC. Dystrophin binds to the tail of β-dystroglycan (orange). Dystroglycan is composed of 2 subunits, α and β, each produced from the same gene. Dystroglycan binds to the extracellular matrix protein laminin-α2. The sarcoglycan complex (blue-green) is composed of multiple subunits. Mutations in the genes encoding α-, β-, γ-, and δ-sarcoglycan lead to a similar phenotype as dystrophin mutations and include cardiomyopathy and muscular dystrophy in humans and mice. Additional subcomplexes in the DGC in skeletal muscle include α and β dystrobrevin, the syntrophins, nNOS, and caveolin 3 (pink).

DMD (Dystrophin) is a component of DGC (complex).
  Evidence (PMID 15117830; Homo sapiens): The DGC is composed of dystrophin (blue), an elongated cytoskeletal protein that links to cytoplasmic γ-actin and the transmembrane components of the DGC. Dystrophin binds to the tail of β-dystroglycan (orange). Dystroglycan is composed of 2 subunits, α and β, each produced from the same gene. Dystroglycan binds to the extracellular matrix protein laminin-α2. The sarcoglycan complex (blue-green) is composed of multiple subunits. Mutations in the genes encoding α-, β-, γ-, and δ-sarcoglycan lead to a similar phenotype as dystrophin mutations and include cardiomyopathy and muscular dystrophy in humans and mice. Additional subcomplexes in the DGC in skeletal muscle include α and β dystrobrevin, the syntrophins, nNOS, and caveolin 3 (pink).

DTNA (Dystrobrevin alpha) is a component of DGC (complex).
  Evidence (PMID 15117830; Homo sapiens): The DGC is composed of dystrophin (blue), an elongated cytoskeletal protein that links to cytoplasmic γ-actin and the transmembrane components of the DGC. Dystrophin binds to the tail of β-dystroglycan (orange). Dystroglycan is composed of 2 subunits, α and β, each produced from the same gene. Dystroglycan binds to the extracellular matrix protein laminin-α2. The sarcoglycan complex (blue-green) is composed of multiple subunits. Mutations in the genes encoding α-, β-, γ-, and δ-sarcoglycan lead to a similar phenotype as dystrophin mutations and include cardiomyopathy and muscular dystrophy in humans and mice. Additional subcomplexes in the DGC in skeletal muscle include α and β dystrobrevin, the syntrophins, nNOS, and caveolin 3 (pink).

DTNB (Dystrobrevin beta) is a component of DGC (complex).
  Evidence (PMID 15117830; Homo sapiens): The DGC is composed of dystrophin (blue), an elongated cytoskeletal protein that links to cytoplasmic γ-actin and the transmembrane components of the DGC. Dystrophin binds to the tail of β-dystroglycan (orange). Dystroglycan is composed of 2 subunits, α and β, each produced from the same gene. Dystroglycan binds to the extracellular matrix protein laminin-α2. The sarcoglycan complex (blue-green) is composed of multiple subunits. Mutations in the genes encoding α-, β-, γ-, and δ-sarcoglycan lead to a similar phenotype as dystrophin mutations and include cardiomyopathy and muscular dystrophy in humans and mice. Additional subcomplexes in the DGC in skeletal muscle include α and β dystrobrevin, the syntrophins, nNOS, and caveolin 3 (pink).

LAMA2 (Laminin subunit alpha-2) is a component of DGC (complex).
  Evidence (PMID 15117830; Homo sapiens): The DGC is composed of dystrophin (blue), an elongated cytoskeletal protein that links to cytoplasmic γ-actin and the transmembrane components of the DGC. Dystrophin binds to the tail of β-dystroglycan (orange). Dystroglycan is composed of 2 subunits, α and β, each produced from the same gene. Dystroglycan binds to the extracellular matrix protein laminin-α2. The sarcoglycan complex (blue-green) is composed of multiple subunits. Mutations in the genes encoding α-, β-, γ-, and δ-sarcoglycan lead to a similar phenotype as dystrophin mutations and include cardiomyopathy and muscular dystrophy in humans and mice. Additional subcomplexes in the DGC in skeletal muscle include α and β dystrobrevin, the syntrophins, nNOS, and caveolin 3 (pink).

NOS1 (Nitric oxide synthase 1) is a component of DGC (complex).
  Evidence (PMID 15117830; Homo sapiens): The DGC is composed of dystrophin (blue), an elongated cytoskeletal protein that links to cytoplasmic γ-actin and the transmembrane components of the DGC. Dystrophin binds to the tail of β-dystroglycan (orange). Dystroglycan is composed of 2 subunits, α and β, each produced from the same gene. Dystroglycan binds to the extracellular matrix protein laminin-α2. The sarcoglycan complex (blue-green) is composed of multiple subunits. Mutations in the genes encoding α-, β-, γ-, and δ-sarcoglycan lead to a similar phenotype as dystrophin mutations and include cardiomyopathy and muscular dystrophy in humans and mice. Additional subcomplexes in the DGC in skeletal muscle include α and β dystrobrevin, the syntrophins, nNOS, and caveolin 3 (pink).

SGCA (Alpha-sarcoglycan) is a component of DGC (complex).
  Evidence (PMID 15117830; Homo sapiens): The DGC is composed of dystrophin (blue), an elongated cytoskeletal protein that links to cytoplasmic γ-actin and the transmembrane components of the DGC. Dystrophin binds to the tail of β-dystroglycan (orange). Dystroglycan is composed of 2 subunits, α and β, each produced from the same gene. Dystroglycan binds to the extracellular matrix protein laminin-α2. The sarcoglycan complex (blue-green) is composed of multiple subunits. Mutations in the genes encoding α-, β-, γ-, and δ-sarcoglycan lead to a similar phenotype as dystrophin mutations and include cardiomyopathy and muscular dystrophy in humans and mice. Additional subcomplexes in the DGC in skeletal muscle include α and β dystrobrevin, the syntrophins, nNOS, and caveolin 3 (pink).

SGCB (Beta-sarcoglycan) is a component of DGC (complex).
  Evidence (PMID 15117830; Homo sapiens): The DGC is composed of dystrophin (blue), an elongated cytoskeletal protein that links to cytoplasmic γ-actin and the transmembrane components of the DGC. Dystrophin binds to the tail of β-dystroglycan (orange). Dystroglycan is composed of 2 subunits, α and β, each produced from the same gene. Dystroglycan binds to the extracellular matrix protein laminin-α2. The sarcoglycan complex (blue-green) is composed of multiple subunits. Mutations in the genes encoding α-, β-, γ-, and δ-sarcoglycan lead to a similar phenotype as dystrophin mutations and include cardiomyopathy and muscular dystrophy in humans and mice. Additional subcomplexes in the DGC in skeletal muscle include α and β dystrobrevin, the syntrophins, nNOS, and caveolin 3 (pink).

SGCD (Delta-sarcoglycan) is a component of DGC (complex).
  Evidence (PMID 15117830; Homo sapiens): The DGC is composed of dystrophin (blue), an elongated cytoskeletal protein that links to cytoplasmic γ-actin and the transmembrane components of the DGC. Dystrophin binds to the tail of β-dystroglycan (orange). Dystroglycan is composed of 2 subunits, α and β, each produced from the same gene. Dystroglycan binds to the extracellular matrix protein laminin-α2. The sarcoglycan complex (blue-green) is composed of multiple subunits. Mutations in the genes encoding α-, β-, γ-, and δ-sarcoglycan lead to a similar phenotype as dystrophin mutations and include cardiomyopathy and muscular dystrophy in humans and mice. Additional subcomplexes in the DGC in skeletal muscle include α and β dystrobrevin, the syntrophins, nNOS, and caveolin 3 (pink).

SGCG (Gamma-sarcoglycan) is a component of DGC (complex).
  Evidence (PMID 15117830; Homo sapiens): The DGC is composed of dystrophin (blue), an elongated cytoskeletal protein that links to cytoplasmic γ-actin and the transmembrane components of the DGC. Dystrophin binds to the tail of β-dystroglycan (orange). Dystroglycan is composed of 2 subunits, α and β, each produced from the same gene. Dystroglycan binds to the extracellular matrix protein laminin-α2. The sarcoglycan complex (blue-green) is composed of multiple subunits. Mutations in the genes encoding α-, β-, γ-, and δ-sarcoglycan lead to a similar phenotype as dystrophin mutations and include cardiomyopathy and muscular dystrophy in humans and mice. Additional subcomplexes in the DGC in skeletal muscle include α and β dystrobrevin, the syntrophins, nNOS, and caveolin 3 (pink).

SNTA1 (Alpha-1-syntrophin) is a component of DGC (complex).
  Evidence (PMID 15117830; Homo sapiens): The DGC is composed of dystrophin (blue), an elongated cytoskeletal protein that links to cytoplasmic γ-actin and the transmembrane components of the DGC. Dystrophin binds to the tail of β-dystroglycan (orange). Dystroglycan is composed of 2 subunits, α and β, each produced from the same gene. Dystroglycan binds to the extracellular matrix protein laminin-α2. The sarcoglycan complex (blue-green) is composed of multiple subunits. Mutations in the genes encoding α-, β-, γ-, and δ-sarcoglycan lead to a similar phenotype as dystrophin mutations and include cardiomyopathy and muscular dystrophy in humans and mice. Additional subcomplexes in the DGC in skeletal muscle include α and β dystrobrevin, the syntrophins, nNOS, and caveolin 3 (pink).

SNTB1 (Beta-1-syntrophin) is a component of DGC (complex).
  Evidence (PMID 15117830; Homo sapiens): The DGC is composed of dystrophin (blue), an elongated cytoskeletal protein that links to cytoplasmic γ-actin and the transmembrane components of the DGC. Dystrophin binds to the tail of β-dystroglycan (orange). Dystroglycan is composed of 2 subunits, α and β, each produced from the same gene. Dystroglycan binds to the extracellular matrix protein laminin-α2. The sarcoglycan complex (blue-green) is composed of multiple subunits. Mutations in the genes encoding α-, β-, γ-, and δ-sarcoglycan lead to a similar phenotype as dystrophin mutations and include cardiomyopathy and muscular dystrophy in humans and mice. Additional subcomplexes in the DGC in skeletal muscle include α and β dystrobrevin, the syntrophins, nNOS, and caveolin 3 (pink).
  Evidence (PMID 29681515; skeletal muscle): Basal localization of the p38γ/p-Carm1 complex in muscle stem cells occurs via binding to the dystrophin-glycoprotein complex (DGC) through β1-syntrophin. In dystrophin-deficient muscle stem cells undergoing asymmetric division, p38γ/β1-syntrophin interactions are abrogated

SNTB2 (Beta-2-syntrophin) is a component of DGC (complex).
  Evidence (PMID 15117830; Homo sapiens): The DGC is composed of dystrophin (blue), an elongated cytoskeletal protein that links to cytoplasmic γ-actin and the transmembrane components of the DGC. Dystrophin binds to the tail of β-dystroglycan (orange). Dystroglycan is composed of 2 subunits, α and β, each produced from the same gene. Dystroglycan binds to the extracellular matrix protein laminin-α2. The sarcoglycan complex (blue-green) is composed of multiple subunits. Mutations in the genes encoding α-, β-, γ-, and δ-sarcoglycan lead to a similar phenotype as dystrophin mutations and include cardiomyopathy and muscular dystrophy in humans and mice. Additional subcomplexes in the DGC in skeletal muscle include α and β dystrobrevin, the syntrophins, nNOS, and caveolin 3 (pink).

SNTG1 (Gamma-1-syntrophin) is a component of DGC (complex).
  Evidence (PMID 15117830; Homo sapiens): The DGC is composed of dystrophin (blue), an elongated cytoskeletal protein that links to cytoplasmic γ-actin and the transmembrane components of the DGC. Dystrophin binds to the tail of β-dystroglycan (orange). Dystroglycan is composed of 2 subunits, α and β, each produced from the same gene. Dystroglycan binds to the extracellular matrix protein laminin-α2. The sarcoglycan complex (blue-green) is composed of multiple subunits. Mutations in the genes encoding α-, β-, γ-, and δ-sarcoglycan lead to a similar phenotype as dystrophin mutations and include cardiomyopathy and muscular dystrophy in humans and mice. Additional subcomplexes in the DGC in skeletal muscle include α and β dystrobrevin, the syntrophins, nNOS, and caveolin 3 (pink).

SNTG2 (Gamma-2-syntrophin) is a component of DGC (complex).
  Evidence (PMID 15117830; Homo sapiens): The DGC is composed of dystrophin (blue), an elongated cytoskeletal protein that links to cytoplasmic γ-actin and the transmembrane components of the DGC. Dystrophin binds to the tail of β-dystroglycan (orange). Dystroglycan is composed of 2 subunits, α and β, each produced from the same gene. Dystroglycan binds to the extracellular matrix protein laminin-α2. The sarcoglycan complex (blue-green) is composed of multiple subunits. Mutations in the genes encoding α-, β-, γ-, and δ-sarcoglycan lead to a similar phenotype as dystrophin mutations and include cardiomyopathy and muscular dystrophy in humans and mice. Additional subcomplexes in the DGC in skeletal muscle include α and β dystrobrevin, the syntrophins, nNOS, and caveolin 3 (pink).